Category: Contactins
Organism: Homo sapiens
Source: HGNC, mainclass

Members (6):
- CNTN1, CNTN2, CNTN3, CNTN4, CNTN5, CNTN6